Regulon: RTG3 regulon
Organism: Candida albicans SC5314
Source: YEASTRACT+ (part 3 of 4)
Targets: 5338 genes: 0 with DNA binding evidence, 5338 with expression evidence, 0 with both
Sign: positive means that the factor raises the gene's expression
Systematic name: C1_10990C_A
Product: Rtg3p

IPK1, IPK2, IPL1, IQG1, IRE1, IRO1, IRR1, IRS4, ISA1, ISA2, ISN1, ITR1, ITS1, ITS2, JAB1, KAP120, KAR3, KCH1, KIC1, KIP1, KIP3, KOG1, KRE6, KRE9, KSR1,
LAG1, LAT1, LCB2, LCB4, LEU1, LEU2, LIG1, LMO1, LPI9, LPT1, LTE1, LYS14, LYS142, MAC1, MAD2, MAE1, MAF1, MCA1, MCD1, MCM1, MCT1, MDH1-3, MDL1, MDL2, MDM34,
MEC1, MED11, MED16, MED17, MED18, MED19, MED3, MED4, MED9, MET1, MET10, MET13, MET14, MET15, MET16, MET2, MET28, MET3, MET4, MHP1, MIF2, MIM1, MIT1, MKC1, MKK2,
MMS21, MMS22, MNL1, MNN15, MNN2, MNN21, MNN23, MNN26, MNN4, MNN45, MNN9, MNR2, MNT4, MOB1, MOH1, MON2, MPH1, MPS1, MRE11, MRP7, MRP8, MRV8, MSB2, MSH2, MSH3,
MSH6, MSK1, MSN5, MSO1, MSS4, MTW1, MUB1, MUC1, MUM2, MXR1, MYO1, MYO2, NAB3, NAG1, NAG6, NAT4, NBN1, NBP2, NCE4, NCP1, NCR1, NHX1, NIK1, NIP100, NPL6,
NPR1, NPT1, NRM1, NUC2, NUF2, NUP159, NUP82, OCA6, OCH1, OFD1, OGG1, OPI1, OPT6, OPT8, ORC1, ORC3, ORM1, OSH3, OSM1, OSM2, OXR1, OYE2, OYE23, PAD1, PAN3,
PAN6, PBP2, PBS2, PCL1, PCL2, PCL5, PDC12, PDI1, PDR17, PDS5, PDX3, PEA2, PEL1, PEP3, PEP8, PET100, PEX1, PEX14, PEX17, PEX5, PEX6, PEX7, PFK1, PFK2, PGA1,
PGA10, PGA28, PGA33, PGA4, PGA48, PGA5, PGA54, PGA6, PGA62, PGA63, PGK1, PGM2, PHHB, PHM5, PHO113, PHO15, PHR1, PHR2, PIN3, PKC1, PKH3, PLB2, PLB3, PLC1, PLD1,
PMC1, PMR1, PMS1, PMT1, PNC1, POB3, POL1, POL2, POL3, POL30, POL32, POL5, POL93, POM152, POP2, POS5, POX1, PPE1, PPH3, PRB1, PRE10, PRE5, PRI2, PRM1, PRN2,
PRO1, PRP22, PRP45, PRR2, PRT1, PRX1, PSA2, PSD1, PSD2, PSF1, PSF2, PSF3, PSP1, PSY2, PTC1, PTC4, PTK2, PTP2, PTP3, PTR3, PUP3, PXA1, PYC2, QCR7, QDR1,
RAC1, RAD1, RAD14, RAD18, RAD3, RAD50, RAD51, RAD52, RAD53, RAD54, RAD57, RAD6, RAM2, RAS2, RAV2, RAX2, RBF1, RBR1, RBT4, RCA1, RFC3, RCN1, RCT1, RDH54, RDN25,
RDN58, REP1, RET2, RFA1, RFA2, RFC1, RFC2, RFX2, RGD1, RGD3, RHD3, RHO2, RHO3, RIB3, RIC1, RIM101, RIM15, RIM20, RIM8, RIM9, RNH1, RNH35, RNR1, RNR21, RNR22,
ROM2, RPN4, RRD1, RSN1, RSR1, RTA2, RTA4, RTF1, RTG3, RTS1, RTT109, RVB2, RVS161, RVS167, SAC1, SAC6, SAC7, SAP10, SAP4, SAP5, SAP6, SAP9, SAR1, SAS2, SAS3,
SBA1, SCO1, SCR1, SCS7, SCT2, SDC1, SDH12, SDH2, SDS22, SDS24, SEC1, SEC10, SEC12, SEC15, SEC18, SEC2, SEC20, SEC21, SEC22, SEC27, SEC3, SEC34, SEC5, SEC6, SEC62,
SEC7, SEC8, SEC9, SEF2, SEN1, SEP7, SET1, SFH5, SFI1, SFU1, SGO1, SGS1, SGT1, SHA3, SHE3, SHM2, SIP5, SIZ1, SKI8, SKN7, SLA2, SLD1, SLD5, SLR1, SLY41,
SMC1, SMC2, SMC3, SMC4, SMC5, SMC6, SMF3, SMI1, SNF2, SNF4, SNF5, SNG4, SNO1, SOD3, SOD6, SOG2, SOH1, SPC19, SPC2, SPC3, SPC34, SPL1, SPO72, SPT14, SPT23,
SPT3, SPT6, SPT7, SRB1, SRB8, SRB9, SRD1, SRO77, SRP54, SRT1, SSD1, SSK1, SSN8, SSP96, SSR1, SSU1, STB3, STE11, STE18, STE23, STF2, STI1, STP4, STV1, SUA72,
SUC1, SUI3, SUL2, SUN41, SUR2, SUR7, SWC4, SWD2, SWD3, SWE1, SWI1, SWI4, SWI6, SWR1, SYS1, SYS3, TAF145, TAF19, TAF4, TAF60, TCO89, TEC1, TEL1, TEM1, TEP1,
TERT, TES1, TES15, TFA1, TFB3, TGL99, THR1, TIM13, TIM22, TIM8, TIP120, TIP41, TLO1, TLO10, TLO11, TLO13, TLO16, TLO34, TLO4, TLO5, TLO7, TLO8, TLO9, TOM40, TOM7,
TOM70, TOP1, TOP2, TOR1, TOS1, TOS4, TPO2, TPS1, TPS2, TPS3, TRK1, TRP1, TRS20, TRS33, TSA1, TSA1B, TSC11, TSM1, TUB1, TUB2, TUB4, TUP1, TUS1, TYE7, TYR1,
UBA4, UBC15, UBC8, UBR1, UEC1, UFE1, UGA3, UGP1, ULP3, UME1, UME6, UPC2, USO5, UTR2, VAC8, VAM3, VAN1, VID27, VMA11, VMA22, VPH2, VPS15, VPS16, VPS2, VPS23,
VPS27, VPS28, VPS51, VPS52, VPS70, VPS8, WAL1, WH11, WHI3, WSC2, XKS1, XYL2, YAE1, YAF9, YBL053, YCF1, YCG1, YCK2, YCS4, YEA4, YFH1, YHB1, YHB5, YHM1, YHM2,
YKE2, YKU80, YMC2, YME1, YML6, YMX6, YOX1, YPD1, YPS7, YPT1, YPT53, YPT72, YRB1, YTH1, YUH2, YVC1, ZCF10, ZCF16, ZCF18, ZCF23, ZCF29, ZCF31, ZCF39, ZCF6, ZDS1,
ZSF1, tD(GUC)5, tE(UUC)1, tE(UUC)7, tL(CAA)4, tR(UCU)4

RNA-seq analysis - WT vs TF Deletion (indirect evidence; PMID 31968241). Strain SN152. Condition: Grown in liquid YPD medium at 37°C for 2 hours in the presence of myriocin. Transcription factor gene deletion. Genes positively regulated (1900):
AAH1, AAT22, ABP140, ACB1, ACE2, ACF2, ADA2, ADE13, ADE2, ADE4, ADE8, ADH5, ADO1, AGP2, AHP2, AIP2, ALA1, ALG11, ALG2, ALG7, ALO1, ALS1, ALS3, ALS5, ALS6,
AMO2, ANB1, ANP1, AOX2, APA2, AQY1, ARC18, ARD, ARF1, ARG11, ARG3, ARG83, ARP4, ARP9, ARX1, ASC1, ASE1, ASH1, ASK1, ASR2, ATG15, ATM1, ATP17, ATP20, AXL1,
BCK1, BFA1, BGL22, BIO32, BMT1, BMT6, BMT9, BNA4, BRE1, BUB3, BUD21, BUD22, BUD23, C1_00020C_A, C1_00030C_A, C1_00100C_A, C1_00160C_A, C1_00270W_A, C1_00310W_A, C1_00370W_A, C1_00460W_A, C1_00470C_A, C1_00540C_A, TRI1, C1_01010W_A,
KRP1, C1_01130W_A, GAC1, C1_01160C_A, C1_01470W_A, C1_01490W_A, C1_01510W_A, C1_01710W_A, C1_01850C_A, C1_01860W_A, C1_01910W_A, C1_02090C_A, C1_02210W_A, C1_02330C_A, C1_02380C_A, C1_02410C_A, C1_02450C_A, C1_02490C_A, C1_02650W_A, PMP5, C1_02900C_A, C1_02940C_A, C1_03120W_A, C1_03240W_A, C1_03280W_A,
ARP7, C1_03370W_A, C1_03400W_A, C1_03630W_A, C1_03690W_A, C1_03790C_A, C1_03830C_A, C1_03920C_A, C1_04040C_A, C1_04180W_A, C1_04220C_A, C1_04360C_A, C1_04370C_A, C1_04490W_A, C1_04510W_A, C1_04530C_A, C1_04590W_A, C1_04600C_A, REC8, C1_04710C_A, C1_04790W_A, C1_04820C_A, C1_05160C_A, C1_05190C_A, C1_05210C_A,
C1_05230W_A, C1_05270C_A, C1_05420W_A, C1_05720W_A, C1_05800C_A, QCR10, SKY1, C1_06190C_A, C1_06380C_A, C1_06440C_A, C1_06470W_A, C1_06480C_A, C1_06540C_A, C1_06590C_A, C1_06620C_A, C1_06640C_A, C1_06660W_A, C1_06700W_A, C1_06760C_A, C1_06770W_A, C1_06800W_A, C1_06820W_A, C1_06840C_A, C1_06890C_A, C1_06970C_A,
C1_07130C_A, C1_07160C_A, C1_07220W_A, C1_07450W_A, C1_07790C_A, C1_07810C_A, C1_07950C_A, C1_07960W_A, C1_07980C_A, C1_07990C_A, SFH1, C1_08350C_A, C1_08520C_A, C1_08630W_A, PRP11, C1_08860C_A, PPR13, C1_08960W_A, C1_08970W_A, C1_09040C_A, C1_09210C_A, C1_09280W_A, C1_09320C_A, C1_09330W_A, C1_09430W_A,
C1_09710C_A, C1_09780C_A, C1_09810W_A, C1_10060C_A, C1_10110W_A, C1_10170W_A, C1_10250C_A, C1_10470W_A, C1_10620W_A, C1_10690W_A, C1_10840C_A, C1_10880W_A, C1_10910C_A, C1_10950C_A, C1_10960W_A, C1_10970W_A, C1_11000C_A, C1_11090C_A, C1_11100W_A, C1_11110C_A, C1_11160C_A, C1_11320C_A, C1_11410C_A, C1_11560C_A, C1_11670W_A,
C1_11690W_A, C1_11850W_A, C1_11880W_A, C1_11900C_A, CWP419, C1_12040W_A, C1_12250C_A, C1_12440W_A, C1_12570C_A, C1_12580W_A, C1_12610W_A, C1_12680W_A, C1_12750C_A, C1_12760W_A, C1_12820C_A, C1_12990W_A, C1_13000W_A, C1_13030C_A, C1_13040C_A, C1_13060C_A, C1_13100W_A, C1_13190W_A, CGA1, C1_13330C_A, C1_13370W_A,
C1_13380W_A, C1_13810W_A, C1_13820C_A, C1_14160W_A, C1_14250C_A, C1_14330W_A, C1_14480W_A, C1_14520W_A, HMA1, C2_00190C_A, PRP18, C2_00270C_A, C2_00280C_A, C2_00360C_A, C2_00400C_A, C2_00410C_A, C2_00540W_A, C2_00600C_A, C2_00620C_A, C2_00740C_A, C2_00760C_A, C2_00840W_A, C2_00940W_A, C2_01030W_A, C2_01060C_A,
C2_01070W_A, C2_01240C_A, C2_01250W_A, NRI1, C2_01420C_A, C2_01510C_A, C2_01720C_A, C2_01730W_A, C2_01750C_A, C2_01760C_A, C2_01820C_A, C2_02050C_A, C2_02080W_A, C2_02120W_A, C2_02150C_A, C2_02270C_A, C2_02390W_A, C2_02420C_A, C2_02710C_A, C2_02820C_A, C2_03000C_A, C2_03560C_A, C2_03700W_A, C2_03830W_A, C2_03950W_A,
C2_04000C_A, C2_04080W_A, C2_04120C_A, C2_04160W_A, C2_04170C_A, TIF33, C2_04570W_A, C2_04700C_A, C2_04820W_A, C2_04960C_A, C2_05080C_A, C2_05160C_A, C2_05300C_A, C2_05400W_A, C2_05410W_A, C2_05420C_A, C2_05490W_A, C2_05710C_A, C2_05750W_A, C2_05760C_A, C2_05770W_A, C2_05810W_A, C2_05840W_A, C2_05980C_A, PPX1,
C2_06120C_A, C2_06230W_A, C2_06480W_A, C2_06520C_A, C2_06530W_A, C2_06650C_A, C2_06660W_A, C2_06740W_A, C2_06750C_A, C2_06760C_A, C2_06800C_A, C2_06850W_A, C2_07000W_A, C2_07030C_A, C2_07110C_A, C2_07200W_A, C2_07360W_A, C2_07370W_A, C2_07390C_A, C2_07410W_A, C2_07630C_A, C2_07680W_A, C2_07720C_A, C2_07800W_A, C2_07860W_A,
C2_08160C_A, C2_08180C_A, YCK22, C2_08320C_A, C2_08530C_A, C2_08540C_A, C2_08660C_A, C2_08700C_A, C2_08920W_A, C2_08950W_A, C2_09160W_A, C2_09290W_A, PPR11, RHA1, C2_09500W_A, C2_09510C_A, C2_09610W_A, C2_09660W_A, COE1, C2_09830C_A, C2_09870W_A, C2_09880C_A, C2_09920W_A, C2_10170C_A, C2_10320C_A,
C2_10650W_A, C2_10810W_A, C3_00010C_A, C3_00030C_A, C3_00050C_A, C3_00100W_A, C3_00340W_A, C3_00380C_A, C3_00450C_A, C3_00510W_A, C3_00530C_A, C3_00570C_A, C3_00790W_A, C3_00830C_A, C3_00840C_A, C3_01090W_A, C3_01100W_A, C3_01310W_A, C3_01430W_A, C3_01520C_A, C3_01560W_A, C3_01680C_A, C3_01850W_A, C3_02020W_A, C3_02040C_A,
PSP2, C3_02180C_A, C3_02350W_A, C3_02670W_A, C3_02750W_A, C3_02790W_A, C3_03100C_A, C3_03110W_A, MSL5, C3_03340C_A, C3_03460C_A, C3_03560W_A, C3_03570C_A, C3_03740W_A, C3_03820C_A, C3_04120C_A, SNU13, C3_04510W_A, C3_04590W_A, C3_04690C_A, C3_04700W_A, C3_04740C_A, C3_04750W_A, NUS1, C3_05060W_A,
C3_05140C_A, C3_05150W_A, C3_05380W_A, C3_05540C_A, C3_05800W_A, C3_05860C_A, C3_05900W_A, C3_06050C_A, C3_06160C_A, C3_06240C_A, C3_06370C_A, C3_06390W_A, C3_06420C_A, C3_06740W_A, C3_06760W_A, TAF12, C3_06950W_A, C3_06970W_A, C3_07070C_A, C3_07140C_A, C3_07390C_A, C3_07400W_A, C3_07420W_A, C3_07540C_A, C3_07550C_A,
C3_07650C_A, C3_07670W_A, C3_07690C_A, C3_07800C_A, C3_07820W_A, C4_00170W_A, C4_00610W_A, C4_00690C_A, C4_00740W_A, C4_00750C_A, C4_00800W_A, C4_00810C_A, C4_00820W_A, C4_00860C_A, SMF11, C4_01240C_A, C4_01310W_A, C4_01340W_A, C4_01460C_A, C4_01500W_A, C4_01590C_A, C4_01600C_A, C4_01610C_A, C4_01620C_A, C4_01650C_A,
C4_01910W_A, C4_02160C_A, C4_02260C_A, C4_02330C_A, C4_02510W_A, C4_02570C_A, C4_02580W_A, SLX4, C4_02680C_A, C4_02690W_A, C4_02780W_A, C4_02850W_A, C4_02880C_A, C4_03040W_A, C4_03090W_A, C4_03200C_A, C4_03500C_A, C4_03530W_A, C4_03710C_A, C4_03720C_A, C4_03730C_A, C4_03740W_A, C4_04110W_A, C4_04380C_A, C4_04390W_A,
C4_04520W_A, C4_04660C_A, C4_04720W_A, C4_04810C_A, C4_04820C_A, C4_05010W_A, C4_05230C_A, C4_05330C_A, C4_05400C_A, C4_05650W_A, C4_05850C_A, C4_05980C_A, C4_06210C_A, C4_06220C_A, C4_06370C_A, SYF1, C4_06620C_A, C4_06770W_A, C4_06850C_A, C4_06940C_A, C4_06950W_A, C4_06960W_A, MNN46, C4_07140W_A, C4_07150W_A,
C4_07160W_A, C4_07170C_A, C4_07200C_A, C4_07210W_A, C4_07240W_A, C5_00030W_A, C5_00090C_A, C5_00140C_A, C5_00260W_A, C5_00310C_A, C5_00760W_A, C5_00790C_A, C5_00820W_A, C5_01050C_A, C5_01110W_A, C5_01150C_A, C5_01160C_A, C5_01220W_A, C5_01290C_A, C5_01490C_A, C5_01540W_A, C5_01550C_A, C5_01610W_A, C5_01730W_A, C5_01930W_A,
C5_01960C_A, C5_02010C_A, C5_02020C_A, C5_02040W_A, C5_02070C_A, C5_02110W_A, C5_02280C_A, BUD32, C5_02590C_A, C5_02660C_A, C5_02680W_A, RUT1, C5_03100C_A, C5_03110C_A, C5_03150W_A, LSM7, C5_03410C_A, C5_03440W_A, C5_03460C_A, C5_03470C_A, C5_03490C_A, C5_03530C_A, C5_03550W_A, C5_03570W_A, C5_03630C_A,
C5_03670C_A, C5_03800W_A, C5_03850W_A, C5_03920C_A, CWC25, C5_04120C_A, C5_04290C_A, C5_04480C_A, C5_04530W_A, SPT4, C5_04840C_A, C5_04860C_A, C5_04910W_A, C5_04980W_A, MSS2, COR1, C5_05240C_A, C5_05250C_A, C5_05270C_A, C5_05340W_A, C5_05350W_A, C6_00090W_A, RHT1, C6_00170C_A, C6_00190W_A,
NUO3, C6_00210W_A, C6_00240C_A, C6_00250W_A, C6_00260W_A, C6_00270W_A, C6_00290W_A, C6_00310W_A, OCT1, C6_00360C_A, C6_00380C_A, C6_00390W_A, C6_00400C_A, C6_00430C_A, C6_00490W_A, C6_00500C_A, C6_00520W_A, SME1, C6_00540W_A, C6_00550W_A, C6_00560W_A, C6_00630W_A, C6_00640C_A, C6_00660C_A, C6_00680C_A,
C6_00690W_A, C6_00700C_A, C6_00710W_A, C6_00760W_A, C6_00770C_A, C6_00800C_A, C6_00810C_A, GPX31, C6_00890W_A, C6_00900C_A, AIP5, C6_00920W_A, C6_00930C_A, C6_00980C_A, AEP1, C6_01040C_A, C6_01050W_A, C6_01080C_A, C6_01090C_A, C6_01120C_A, C6_01130W_A, C6_01200W_A, C6_01210W_A, C6_01220C_A, C6_01330C_A,
C6_01340C_A, C6_01350W_A, C6_01360W_A, C6_01380C_A, C6_01420C_A, C6_01470W_A, C6_01480W_A, C6_01550C_A, C6_01560W_A, C6_01590W_A, C6_01750C_A, C6_01780C_A, C6_01850W_A, C6_01880W_A, C6_01890C_A, C6_01920C_A, C6_01940W_A, C6_01950C_A, C6_01960W_A, C6_01980C_A, C6_02020C_A, C6_02030C_A, SLM2, C6_02090C_A, C6_02110W_A,
C6_02140W_A, C6_02150C_A, C6_02160W_A, C6_02180W_A, C6_02190C_A, C6_02230W_A, C6_02250W_A, C6_02280W_A, C6_02290C_A, C6_02300C_A, C6_02310W_A, C6_02330W_A, C6_02350C_A, C6_02370C_A, C6_02380W_A, C6_02400W_A, C6_02410W_A, C6_02430W_A, C6_02450W_A, C6_02460C_A, C6_02470W_A, C6_02480W_A, C6_02490C_A, C6_02530C_A, C6_02540C_A,
C6_02560W_A, C6_02580W_A, VPS9, C6_02640C_A, C6_02650C_A, C6_02680W_A, C6_02690C_A, C6_02720C_A, C6_02740W_A, C6_02790C_A, C6_02800W_A, C6_02810C_A, C6_02880W_A, C6_02900C_A, C6_02930W_A, C6_02940C_A, C6_02960W_A, C6_02970C_A, C6_02980C_A, C6_02990W_A, C6_03000C_A, C6_03040C_A, C6_03070C_A, C6_03110C_A, C6_03130W_A,
C6_03150C_A, C6_03180C_A, EMF1, C6_03210C_A, C6_03220W_A, C6_03290W_A, C6_03300C_A, C6_03310W_A, C6_03330C_A, C6_03360C_A, C6_03370W_A, C6_03380W_A, C6_03390W_A, C6_03430C_A, C6_03440W_A, C6_03460W_A, C6_03470W_A, C6_03520C_A, C6_03530C_A, C6_03540W_A, CCZ1, C6_03590C_A, C6_03620C_A, C6_03730C_A, C6_03740W_A,
C6_03780C_A, C6_03800C_A, PHO80, C6_03820C_A, C6_03910C_A, C6_03950C_A, C6_04050W_A, C6_04060W_A, C6_04080W_A, C6_04100W_A, C6_04110W_A, C6_04140C_A, C6_04180W_A, C6_04240W_A, C6_04250W_A, C6_04260C_A, C6_04280W_A, C6_04290W_A, C6_04300W_A, C6_04320C_A, C6_04340W_A, C6_04370W_A, C6_04410C_A, C6_04420W_A, C6_04440C_A,
C6_04450W_A, C6_04480C_A, C6_04510C_A, C6_04530C_A, C6_04550C_A, C6_04560W_A, C6_04650W_A, C7_00010C_A, C7_00030W_A, C7_00040C_A, C7_00060C_A, C7_00070C_A, C7_00120W_A, C7_00130W_A, C7_00140C_A, C7_00150W_A, C7_00160C_A, C7_00190W_A, C7_00200W_A, C7_00210C_A, C7_00220W_A, C7_00230W_A, C7_00240W_A, C7_00250C_A, C7_00260C_A,
C7_00270W_A, C7_00300W_A, C7_00330C_A, C7_00340C_A, C7_00350C_A, C7_00380W_A, C7_00410C_A, C7_00420C_A, C7_00430W_A, C7_00450C_A, C7_00460W_A, C7_00490C_A, CTR9, C7_00580C_A, C7_00600C_A, C7_00610C_A, INP52, C7_00680W_A, C7_00770W_A, C7_00780W_A, C7_00810W_A, C7_00830C_A, C7_00840C_A, C7_00850W_A, C7_00880C_A,
C7_00910C_A, C7_00920C_A, KEX1, C7_01000C_A, C7_01010W_A, C7_01020C_A, C7_01030C_A, C7_01040C_A, MSC3, C7_01150W_A, C7_01160C_A, C7_01170C_A, MDM12, C7_01190W_A, C7_01210C_A, C7_01230C_A, C7_01270C_A, C7_01280C_A, C7_01320W_A, C7_01350C_A, FMP28, QCE1, C7_01400C_A, C7_01440W_A, C7_01480W_A,
C7_01490W_A, C7_01500W_A, C7_01510W_A, C7_01570C_A, COE2, C7_01600W_A, C7_01610W_A, C7_01650W_A, C7_01660C_A, C7_01680C_A, C7_01690W_A, C7_01700W_A, C7_01710W_A, C7_01720W_A, C7_01740C_A, MCP1, NSL1, C7_01910C_A, C7_01930C_A, C7_01940C_A, C7_01950W_A, C7_01960W_A, C7_01990C_A, C7_02080W_A, C7_02090C_A,
C7_02100W_A, C7_02110W_A, C7_02120C_A, C7_02160W_A, C7_02170C_A, C7_02220C_A, C7_02290W_A, C7_02310C_A, C7_02340C_A, C7_02350C_A, C7_02370W_A, C7_02450W_A, C7_02460C_A, C7_02470C_A, C7_02480W_A, LSM4, C7_02530C_A, C7_02540W_A, C7_02550C_A, C7_02560W_A, C7_02630W_A, C7_02660C_A, C7_02670W_A, EPT1, C7_02780W_A,
C7_02850W_A, DOA10, C7_02930C_A, C7_02960C_A, C7_03000C_A, SAP190, C7_03030W_A, C7_03050W_A, C7_03160W_A, C7_03200C_A, C7_03210W_A, C7_03240W_A, C7_03270W_A, C7_03350C_A, C7_03370C_A, C7_03380W_A, C7_03400C_A, C7_03410C_A, C7_03470W_A, C7_03500W_A, C7_03590C_A, SDD3, C7_03620C_A, C7_03640C_A, C7_03650W_A,
C7_03660C_A, C7_03690W_A, C7_03760W_A, C7_03800W_A, C7_03820C_A, C7_03830C_A, C7_03840W_A, C7_03850W_A, C7_03860W_A, C7_03880C_A, C7_03890C_A, C7_03970C_A, C7_03980W_A, C7_03990C_A, C7_04000W_A, SSQ1, C7_04060W_A, C7_04090C_A, ENV7, C7_04140C_A, C7_04150W_A, C7_04170W_A, C7_04200C_A, C7_04210C_A, C7_04240C_A,
C7_04260W_A, C7_04280C_A, SYF2, C7_04310C_A, C7_04340C_A, CAC2, CAN1, CAN2, CAN3, CAT1, CBP1, CCC1, CCT7, CDC14, CDC20, CDC34, CDC37, CDC45, CDC46, CDC47, CDC5, CDC50, CDC54, CDC6, CDL1,
CEF1, CET1, CGT1, CHL4, CHR1, CHS1, CHS2, CHS6, CHS8, CHT3, CIC1, CIS2, CKB1, CKB2, CLB2, CLB4, CMP1, COQ3, COX13, COX15, COX4, COX5, COX6, COX7, CPA1,
CPH2, CPY1, CRD2, CRG1, CRH11, CRN1, CR_00010C_A, CR_00110W_A, CR_00160C_A, CR_00310C_A, CR_00340C_A, CR_00460C_A, CR_00490W_A, CR_00570W_A, CR_00670C_A, CR_00810W_A, CR_00830W_A, CR_01370C_A, CR_01410C_A, CR_01420W_A, CR_01550C_A, CR_01600C_A, PRP24, CR_01710W_A, CR_01780W_A,
CR_01950W_A, CR_02030C_A, FRK1, CR_02430C_A, CR_02440W_A, CR_02510W_A, CR_02550C_A, CR_02590C_A, CR_02700W_A, CR_02890C_A, CR_03020C_A, DOM34, CR_03160W_A, CR_03200C_A, CR_03250C_A, CR_03340C_A, CR_03360W_A, CR_03400W_A, CR_03410W_A, CR_03430W_A, CR_03540W_A, CR_03660C_A, CR_03710C_A, CR_03730C_A, CR_03760W_A,
CR_03840C_A, CR_03940W_A, CR_03950W_A, CR_03980W_A, CR_04110W_A, CR_04140W_A, CR_04170W_A, CR_04270C_A, CR_04300W_A, CR_04450C_A, CR_04560C_A, CR_04600W_A, CR_04750W_A, CR_04770C_A, CR_05160C_A, CR_05440W_A, CR_05540C_A, CR_05560W_A, CR_05770W_A, CR_06190C_A, CR_06200C_A, CR_06210C_A, CR_06320C_A, CR_06330C_A, CR_06450W_A,
CR_06510W_A, CR_06650C_A, CR_06780W_A, CR_06840W_A, CR_07020W_A, CR_07030C_A, CR_07080W_A, CR_07120C_A, CR_07190W_A, CR_07200W_A, CR_07310W_A, CR_07460C_A, CR_07470W_A, SMB1, CR_07670W_A, CR_07680C_A, CR_07760W_A, CR_08130W_A, CR_08170C_A, CR_08280W_A, CR_08400C_A, CR_08410W_A, CR_08440W_A, CR_08450C_A, CR_08480C_A,
CR_08500W_A, CR_08520C_A, CR_08710W_A, CR_08880C_A, CR_08900C_A, CR_08940W_A, SLP3, CR_09110C_A, CR_09140C_A, UBC7, CR_09350C_A, CR_09460C_A, PRP4, CR_09510C_A, STU2, CR_09590W_A, CR_09740W_A, CR_09800C_A, CR_09840C_A, GNP2, CR_09930W_A, CR_10170C_A, CR_10180W_A, CR_10410C_A, CR_10470C_A,
CR_10640W_A, CR_10730C_A, CSM1, CR_10750C_A, CR_10760C_A, SMD1, CR_10830C_A, CSE4, CSI2, CTA1, CTA2, CTA24, CTA26, CTF5, CTR1, CUP9, CWC22, CYB5, CYC3, CYP1, DAC1, DAK2, DAL81, DBF2, DBF4,
DBP2, DBP3, DBP7, DBP8, DBR1, DCC1, DCR1, DCW1, DED81, DEF1, DES1, DFG16, DFI1, DFR1, DIM1, DIP2, DIP5, DLD2, DNA2, DOT4, DPB2, DPM2, DPP3, DRG1, DRS1,
DSE1, DUG3, DUR7, EAF3, EBP1, ECE1, ECM1, ECM22, ECM3, ECM331, ECM39, ECM42, EDC3, ELA1, ELF1, ELP3, ENA2, ENA21, ENP1, ENP2, ERB1, ERD1, ERF1, ERG1, ERG11,
ERG12, ERG13, ERG2, ERG251, ERG5, ERG6, ESC4, EST1, EXO1, EXO70, EXO84, FAA2-3, FAD2, FAD3, FAL1, FAT1, FAV2, FCA1, FCY2, FCY23, FCY24, FET3, FGR16, FGR17, FGR39,
FGR41, FGR47, FLU1, FMP45, FPG1, FRE3, FRP6, FYV5, GAC2, GAL1, GAL10, GAP1, GAP5, GAR1, GBP2, GCD11, GCD7, GCN3, GCR3, GCV1, GCY1, GDA1, GDT1, GIN4, GIR2,
GIS2, GLC3, GLC7, GLE2, GLN4, GNP1, GNP3, GPD2, GPH1, GPX2, GRF10, GRX1, GSY1, GUA1, GUK1, GUS1, GUT2, GYP7, HAL21, HAP42, HAS1, HAT1, HAT2, HBR1, HBR2,
HBR3, HCA4, HCH1, HCM1, HEM13, HEM4, HET1, HGH1, HGT1, HGT10, HGT14, HGT2, HGT6, HGT8, HHF1, HHF22, HHO1, HHT2, HHT21, HIS1, HIS7, HLJ1, HMG1, HMI1, HMO1,
HMT1, HOC1, HOF1, HOL4, HOS3, HPT1, HRR25, HSM3, HSP12, HSP21, HSP30, HSP31, HSP78, HSP90, HST3, HSX11, HTA2, HTB1, HTS1, HWP1, HXK1, HXK2, HYR1, HYS2, ICL1,
IDI1, IFA14, IFA21, IFE2, IFM1, IFM3, IHD1, ILS1, ILV5, IMH3, IMP4, INN1, INT1, IPL1, IPT1, IQG1, ISA1, ISA2, ISU1, ISY1, ITS1, ITS2, JIP5, KAP120, KCH1,
KIP2, KIP3, KRE1, KRE30, KRR1, KTI11, KTI12, LAB5, LAS1, LAT1, LEU2, LIG1, LMO1, LPI9, LSM6, LTE1, LTV1, LYP1, LYS14, LYS144, MAC1, MAE1, MAF1, MAK16, MAK21,
MAK5, MAM33, MAS1, MCD1, MCI4, MCM1, MCM2, MCM6, MCR1, MDG1, MDJ1, MDL2, MDM34, MED1, MED11, MED16, MED19, MED20, MED3, MED9, MEF2, MGE1, MIF2, MIH1, MIR1,
MLC1, MMD1, MMS21, MNN1, MNN11, MNN14, MNN26, MNN4, MOB1, MPP10, C5_01700W_A, MRE11, MRP17, MRP2, MRP20, MRP7, MRPL27, MRPL3, MRPL37, MRPL40, MRPL8, MRPS9, MRR2, MRT4, MSH6,
MSK1, MSM1, MSN5, MSS11, MSS116, MSS51, MSU1, MSW1, MTG1, MTG2, MTM1, MTO1, MUM2, NAB3, NAG1, NAG6, NAM2, NAN1, NAT4, NBP2, NBP35, NCE102, NCE103, NCS2, NDT80,
NEP1, NHP2, NHP6A, NHX1, NIK1, NIP1, NIP7, NMD3, NOC2, NOC4, NOG1, NOG2, NOP1, NOP10, NOP13, NOP14, NOP15, NOP4, NOP5, NOP6, NOP8, NOT5, NPT1, NRG1, NRM1,
NSA1, NSA2, NTG1, NUC2, NUP, NUP159, NUP49, NUP82, OAC1, OFD1, OGG1, OLE2, OPT8, ORC4, ORM1, OSM1, OYE2, OYE23, PAD1, PAM16, PAM18, PAN3, PAN6, PBP2, PCL2,
PDA1, PDE2, PDR6, PDX1, PDX3, PEL1, PEP12, PEP3, PES1, PET127, PEX1, PEX11, PEX3, PEX4, PEX7, PFK2, PGA10, PGA27, PGA32, PGA34, PGA38, PGA4, PGA48, PGA57, PGA62,
PGK1, PHHB, PHM5, PHM7, PHO4, PKH3, PLB3, PLB5, PLC1, PMR1, PNC1, POL3, POL32, POL5, POL93, POP2, POP3, POP4, POX1, PPG1, PPH3, PPR1, PPT1, PRB1, PRE10,
PRE5, PRI2, PRN1, PRN2, PRN3, PRN4, PRO1, PRP42, PRP45, PRR2, PRS1, PRS5, PRT1, PSF1, PSF3, PTC5, PTK2, PTP2, PTP3, PTR22, PUP3, PUS7, PWP1, PWP2, PXA1,
PXA2, PZF1, QCR7, QDR2, QDR3, RAD14, RAD18, RAD3, RAD32, RAD51, RAD52, RAD57, RAD6, RAP1, RAS2, RAV2, RBE1, RBP1, RBR1, RBT4, RCA1, RFC3, RCL1, RCN1, RDN25,
RDN58, REI1, REP1, REX2, REX3, RFA2, RFC2, RFC4, RGD3, RHD3, RHR2, RIM101, RIM9, RIO2, RIX7, RKI1, RLI1, RLP24, RMP1, RMS1, RMT2, RNH1, RNH35, RNR1, ROA1,
RPA12, RPA135, RPA34, RPB7, RPB8, RPC10, RPC11, RPC19, RPC40, RPC53, RPF1, RPF2, RPL10, RPL10A, RPL11, RPL12, RPL13, RPL14, RPL15A, RPL16A, RPL17B, RPL18, RPL19A, RPL2, RPL20B,
RPL21A, RPL23A, RPL24A, RPL25, RPL27A, RPL28, RPL29, RPL30, RPL32, RPL35, RPL37B, RPL38, RPL39, RPL40B, RPL42, RPL43A, RPL4B, RPL5, RPL6, RPL7, RPL82, RPL8B, RPL9B, RPO26, RPP0,
RPP1, RPP1A, RPP1B, RPP2A, RPP2B, RPS1, RPS10, RPS12, RPS13, RPS14B, RPS15, RPS16A, RPS17B, RPS18, RPS19A, RPS20, RPS21, RPS21B, RPS22A, RPS23A, RPS24, RPS25B, RPS26A, RPS27, RPS27A,
RPS28B, RPS3, RPS30, RPS42, RPS4A, RPS5, RPS6A, RPS7A, RPS8A, RPS9B, RRD1, RRN11, RRN3, RRP15, RRP42, RRP8, RRP9, RRS1, RSM22, RTF1, RTG3, RVB2, RVS161, RVS167, SAC6,
SAC7, SAL6, SAM50, SAP10, SAP4, SAP6, SAP9, SAR1, SAS10, SBA1, SCR1, SCW11, SDA1, SDH1, SDH4, SDS24, SEC1, SEC12, SEC20, SEC27, SEC5, SEC8, SEC9, SEH1, SEN2,
SER2, SET6, SFI1, SFP1, SFU1, SGD1, SGT1, SHE3, SHM1, SHM2, SIK1, SKI8, SLA2, SLR1, SLY41, SMC1, SMC6, SMD2, SMD3, SMI1, SMM1, SMX4, SNF4, SNG3, SNG4,
SNO1, SOD3, SOD6, SOF1, SPB1, SPB4, SPE3, SPL1, SPT20, SPT6, SRO77, SRP40, SSF1, SSP96, SSR1, SSY1, SSZ1, STB3, STD1, STE23, STE50, STF2, STN1, STV1, SUA71,
SUC1, SUI2, SUI3, SUN41, SUP35, SUR7, SUV3, SWD3, SWE1, SWI1, SWI6, SYS1, TAF19, TAF60, TAR1, TAZ1, TBF1, TCO89, TCP1, THG1, THI13, TIF, TIF11, TIF3, TIF34,
TIF35, TIF5, TIM17, TIM21, TIM23, TIM44, TIM50, TIM54, TIM9, TLO1, TLO10, TLO11, TLO13, TLO16, TLO34, TLO4, TLO5, TLO7, TLO8, TLO9, TOM20, TOM22, TOM40, TOM7, TOM70,
TOP1, TOS1, TOS4, TPK1, TPO2, TPS2, TRK1, TRM1, TRM12, TRM2, TRS33, TRY3, TSR1, TSR2, UBI3, UFE1, UGA3, UME1, UME6, URA3, URA7, URK1, UTP13, UTP15, UTP18,
UTP21, UTP22, UTP4, UTP5, UTP8, UTP9, VID21, VID27, VMA11, VPS24, VPS28, VPS33, VPS36, VPS51, VPS70, VTC4, WH11, WHI3, WRS1, WSC2, XUT1, XYL2, YAE1, YAF9, YAH1,
YBN5, YCF1, YDJ1, YHB1, YHM1, YHM2, YKE2, YMC1, YML6, YMX6, YOR1, YPS7, YST1, YTH1, YTM1, YVH1, ZCF18, ZCF2, ZCF29, ZCF30, ZCF5, ZCF9, ZPR1, ZUO1, tE(UUC)1

RNA-seq analysis - WT vs TF Deletion (indirect evidence; PMID 31968241). Strain SN152. Condition: Grown in liquid YPD medium at 37°C for 2 hours in the presence of caffeine. Transcription factor gene deletion. Genes negatively regulated (2060):
AAH1, AAP1, AAT1, AAT22, ABC1, ABP140, ABZ1, ACC1, ACE2, ACH1, ACO1, ACP1, ACP12, ACS1, ACS2, ACT1, ADE1, ADE12, ADE13, ADE2, ADE4, ADE5,7, ADE6, ADE8, ADP1,
ADR1, VIP1, AGT1, AFT2, AGC1, AGE1, AGM1, AGP2, AGP3, AHP1, ALD5, ALD6, ALK8, ALS1, ALS2, ALS4, ALS5, ALS6, ALT1, AMN1, AMO1, AMO2, ANB1, ANT1, AOX1,
APE2, APE3, APR1, APT1, AQY1, ARA1, ARC1, ARC40, ARF2, ARG1, ARG11, ARG3, ARG5,6, ARG83, ARO2, ARO3, ARO4, ARO7, ARO8, ARP8, ARR3, ARX1, ASC1, ASE1, ASH1,
ASM3, ASN1, ASR1, ATO5, ATP1, ATP16, ATP17, ATP2, ATP20, ATP3, ATP4, ATP5, ATP7, AVT1, AYR2, BCY1, BDF1, BFR1, BIO2, BMS1, BMT4, BRE1, BRO1, BUD21, BUD22,
BUD23, BUL1, BUL4, C1_00090W_A, C1_00160C_A, C1_00210C_A, NAA25, C1_00410C_A, C1_00450C_A, C1_00540C_A, C1_00830W_A, C1_00970W_A, C1_00980W_A, C1_01040W_A, TSC13, C1_01150C_A, C1_01160C_A, C1_01210W_A, C1_01250W_A, C1_01340C_A, C1_01360C_A, C1_01470W_A, C1_01490W_A, C1_01530C_A, C1_01580W_A,
C1_01720C_A, C1_01750W_A, C1_01900C_A, C1_01910W_A, C1_01930W_A, C1_02090C_A, C1_02210W_A, C1_02270C_A, C1_02290C_A, C1_02330C_A, C1_02430C_A, C1_02440C_A, C1_02450C_A, C1_02470W_A, C1_02490C_A, C1_02650W_A, C1_02730W_A, C1_02760W_A, C1_02780W_A, C1_02830W_A, C1_02850W_A, C1_02890C_A, C1_02900C_A, C1_02960C_A, C1_02970W_A,
C1_03040W_A, C1_03150C_A, C1_03240W_A, C1_03370W_A, C1_03400W_A, C1_03510C_A, C1_03620C_A, C1_03720C_A, C1_03790C_A, C1_03830C_A, C1_03840W_A, C1_03990W_A, IFD1, C1_04040C_A, C1_04120C_A, C1_04280C_A, C1_04350C_A, C1_04360C_A, C1_04510W_A, C1_04530C_A, C1_04640W_A, C1_04700C_A, C1_04710C_A, C1_04910C_A, C1_04940C_A,
C1_04970W_A, C1_05010C_A, C1_05210C_A, C1_05220C_A, C1_05230W_A, C1_05280W_A, C1_05330C_A, C1_05360C_A, C1_05420W_A, C1_05520W_A, C1_05610W_A, C1_05630C_A, C1_05650W_A, C1_05670W_A, C1_05720W_A, C1_05730W_A, C1_05890W_A, C1_05950C_A, C1_06150W_A, C1_06160W_A, C1_06350W_A, C1_06360W_A, C1_06380C_A, C1_06440C_A, C1_06510C_A,
C1_06540C_A, C1_06620C_A, C1_06660W_A, C1_06700W_A, C1_06760C_A, C1_06770W_A, C1_06800W_A, C1_06820W_A, C1_06870C_A, C1_06890C_A, C1_06910C_A, C1_07090C_A, C1_07130C_A, C1_07150W_A, C1_07220W_A, C1_07510W_A, C1_07560W_A, C1_07570C_A, C1_07640C_A, C1_07660W_A, C1_07790C_A, C1_07950C_A, C1_07960W_A, C1_08080C_A, C1_08110W_A,
OSH2, C1_08630W_A, C1_08710W_A, C1_08770W_A, C1_08840W_A, C1_08890C_A, C1_08900W_A, PPR13, C1_08920W_A, C1_08970W_A, C1_09000W_A, C1_09040C_A, C1_09060C_A, C1_09310C_A, C1_09330W_A, C1_09390W_A, C1_09500W_A, C1_09520C_A, C1_09540W_A, C1_09710C_A, C1_09790C_A, C1_09810W_A, C1_09840C_A, C1_09910C_A, C1_10170W_A,
C1_10190W_A, C1_10200C_A, C1_10250C_A, C1_10280C_A, C1_10320W_A, C1_10350C_A, C1_10360C_A, C1_10410W_A, C1_10440W_A, C1_10470W_A, C1_10500W_A, C1_10560C_A, C1_10570C_A, C1_10620W_A, C1_10880W_A, C1_10950C_A, C1_10970W_A, C1_11000C_A, C1_11020W_A, C1_11050W_A, C1_11160C_A, C1_11200W_A, C1_11280W_A, C1_11410C_A, C1_11510C_A,
C1_11530C_A, C1_11560C_A, YSF3, C1_11690W_A, C1_11860W_A, C1_11880W_A, C1_11910W_A, C1_11930W_A, CWP419, C1_12000C_A, C1_12280C_A, C1_12350W_A, C1_12400C_A, C1_12440W_A, C1_12480W_A, C1_12570C_A, C1_12610W_A, C1_12630C_A, C1_12670C_A, C1_12680W_A, C1_12720C_A, C1_12750C_A, C1_12760W_A, C1_12820C_A, C1_12860C_A,
C1_12870C_A, C1_12900W_A, C1_12990W_A, C1_13000W_A, C1_13010W_A, C1_13060C_A, C1_13130C_A, C1_13250W_A, C1_13260W_A, CGA1, C1_13330C_A, C1_13370W_A, C1_13380W_A, C1_13390W_A, C1_13490C_A, C1_13590W_A, C1_13600W_A, C1_13720W_A, C1_13810W_A, C1_13820C_A, C1_14050C_A, C1_14060W_A, C1_14080W_A, C1_14160W_A, C1_14270W_A,
C1_14320C_A, C1_14330W_A, AEP3, C1_14450C_A, C1_14500C_A, C2_00090W_A, HMA1, C2_00230W_A, C2_00400C_A, C2_00410C_A, C2_00540W_A, C2_00550W_A, C2_00620C_A, C2_00640W_A, C2_00690W_A, C2_00700W_A, C2_00750W_A, C2_00790C_A, C2_00810C_A, C2_00820W_A, C2_00860C_A, C2_00880W_A, C2_01030W_A, C2_01060C_A, C2_01070W_A,
C2_01190C_A, C2_01220W_A, C2_01240C_A, RPN9, NRI1, C2_01540W_A, C2_01630W_A, C2_01740C_A, C2_01820C_A, C2_01860C_A, C2_01960C_A, C2_02020W_A, C2_02050C_A, C2_02080W_A, C2_02120W_A, ZRC1, C2_02230C_A, C2_02270C_A, C2_02310W_A, C2_02360C_A, C2_02410W_A, VAM6, C2_02490C_A, C2_02520W_A, C2_02540W_A,
C2_02580W_A, C2_02630W_A, C2_02710C_A, C2_02750C_A, C2_02790C_A, C2_02820C_A, C2_03000C_A, C2_03110W_A, C2_03130W_A, C2_03210W_A, C2_03360W_A, C2_03450W_A, C2_03500W_A, C2_03550C_A, C2_03560C_A, C2_03700W_A, C2_03760C_A, C2_03830W_A, SMX2, C2_03900C_A, C2_03950W_A, C2_04080W_A, C2_04100W_A, C2_04110W_A, C2_04120C_A,
C2_04300C_A, TIF33, C2_04380C_A, CIS303, C2_04570W_A, C2_04700C_A, C2_04730W_A, C2_04750W_A, C2_04790C_A, C2_04820W_A, C2_05020W_A, C2_05050C_A, C2_05080C_A, C2_05160C_A, C2_05220C_A, C2_05270W_A, C2_05300C_A, C2_05310C_A, C2_05330C_A, C2_05380W_A, C2_05410W_A, C2_05420C_A, C2_05480C_A, C2_05490W_A, C2_05520W_A,
SNP1, C2_05640W_A, C2_05670C_A, C2_05710C_A, C2_05750W_A, C2_05810W_A, C2_05830C_A, C2_05840W_A, C2_05960C_A, C2_05990C_A, C2_06080C_A, C2_06090W_A, C2_06120C_A, C2_06200C_A, C2_06270W_A, C2_06400C_A, C2_06480W_A, C2_06520C_A, C2_06530W_A, CIS302, C2_06570C_A, C2_06630C_A, C2_06650C_A, C2_06660W_A, C2_06750C_A,
C2_06760C_A, C2_06770W_A, C2_06850W_A, C2_06890C_A, C2_06930C_A, C2_06990W_A, C2_07000W_A, C2_07010W_A, C2_07030C_A, ZTA1, C2_07110C_A, C2_07140W_A, C2_07190C_A, C2_07250C_A, C2_07270W_A, C2_07290W_A, C2_07360W_A, C2_07370W_A, C2_07390C_A, C2_07410W_A, C2_07420W_A, NAM8, C2_07550W_A, C2_07580W_A, C2_07630C_A,
C2_07680W_A, C2_07760W_A, C2_07810W_A, C2_07920W_A, C2_08090W_A, C2_08170W_A, C2_08180C_A, C2_08200W_A, C2_08510W_A, C2_08530C_A, C2_08660C_A, C2_08700C_A, C2_08830W_A, C2_08840W_A, C2_08850C_A, C2_09030W_A, C2_09070C_A, C2_09160W_A, PPR11, C2_09420W_A, RHA1, C2_09500W_A, C2_09510C_A, C2_09570C_A, C2_09590C_A,
C2_09600C_A, C2_09610W_A, C2_09620W_A, C2_09660W_A, C2_09780C_A, C2_09810C_A, C2_09820W_A, C2_09860C_A, C2_09880C_A, C2_09920W_A, C2_09930W_A, C2_10010C_A, C2_10050W_A, C2_10070W_A, PPR7, UBP8, ECS1, MET32, C2_10700C_A, C2_10740C_A, ORC2, C2_10810W_A, C2_10820C_A, C2_10860C_A, C3_00100W_A,
C3_00120W_A, C3_00420W_A, C3_00450C_A, C3_00500C_A, C3_00510W_A, C3_00570C_A, C3_00590W_A, C3_00640W_A, C3_00660W_A, C3_00840C_A, EIS1, C3_00950C_A, C3_00990C_A, C3_01020W_A, C3_01100W_A, MNE1, C3_01120W_A, C3_01150C_A, C3_01180C_A, C3_01220W_A, C3_01340W_A, C3_01430W_A, C3_01440C_A, C3_01560W_A, C3_01610W_A,
